Relations of Homo sapiens LINC01398 in Comparative Toxicogenomics Database, through Pathway Commons

LINC01398 is affected by rotenone [PMID 29955902].